(endo-N-8-methyl-8-azabicyclo-(3.2.1)oct-3-yl)-2,3-dihydro-3-isopropyl-2-oxo-1H-benzimidazol-1-carboxamide
organism not stated, Comparative Toxicogenomics Database, MeSH C070189

(endo-N-8-methyl-8-azabicyclo-(3.2.1)oct-3-yl)-2,3-dihydro-3-isopropyl-2-oxo-1H-benzimidazol-1-carboxamide results in decreased activity of protein:
- CACNA1C, SCN5A (PMID 28552773)
